MNXR193191: reaction in the MetaNetX namespace

Reaction: a [hydroxymethylbilane synthase] ES2 intermediate + porphobilinogen = a [hydroxymethylbilane synthase] ES3 intermediate + NH4(+)
Mass and charge balanced.
Compounds:
- a [hydroxymethylbilane synthase] ES2 intermediate (MNXM1134436; metacycM:Hydroxymethylbilane-Synthase-ES2), C43H41N5O17S*2, charge -8, SMILES [*]N[C@@H](CSCC1=C(CC(=O)[O-])C(CCC(=O)[O-])=C(CC2=C(CC(=O)[O-])C(CCC(=O)[O-])=C(CC3=C(CC(=O)[O-])C(CCC(=O)[O-])=C(CC4=C(CC(=O)[O-])C(CCC(=O)[O-])=CN4)N3)N2)N1)C([*])=O
- porphobilinogen (MNXM554; chebi:58126), C10H13N2O4, charge -1, SMILES [NH3+]CC1=C(CC(=O)[O-])C(CCC(=O)[O-])=CN1
- a [hydroxymethylbilane synthase] ES3 intermediate (MNXM1134437; metacycM:Hydroxymethylbilane-Synthase-ES3), C53H50N6O21S*2, charge -10, SMILES [*]N[C@@H](CSCC1=C(CC(=O)[O-])C(CCC(=O)[O-])=C(CC2=C(CC(=O)[O-])C(CCC(=O)[O-])=C(CC3=C(CC(=O)[O-])C(CCC(=O)[O-])=C(CC4=C(CC(=O)[O-])C(CCC(=O)[O-])=C(CC5=C(CC(=O)[O-])C(CCC(=O)[O-])=CN5)N4)N3)N2)N1)C([*])=O
- NH4(+) (MNXM729302; chebi:28938), H4N, charge 1, SMILES [H][N+]([H])([H])[H]

The same reaction in each source database:
- MetaCyc RXN-21523: a [hydroxymethylbilane synthase] ES2 intermediate + porphobilinogen => a [hydroxymethylbilane synthase] ES3 intermediate + ammonium
